trans-3-cis-5-dienoyl-CoA (cpd28606) in ModelSEED biochemistry

formula C27H37N7O17P3RS, charge -4; SMILES */C=C\C=C\CC(=O)SCCNC(=O)CCNC(=O)[C@H](O)C(C)(C)COP(=O)([O-])OP(=O)([O-])OC[C@H]1O[C@@H](n2cnc3c(N)ncnc32)[C@H](O)[C@@H]1OP(=O)([O-])[O-]

Synonyms: 3-trans,5-cis-dienoyl-CoA(4-); a (3E,5Z)-alka-3,5-dienoyl-CoA; a (3E,5Z)-dienoyl-CoA; a trans3,cis-5-dienoyl-CoA; trans-3,cis-5-dienoyl-CoA(4-)

MetaCyc trans-3-cis-5-dienoyl-CoA; ChEBI 85110

Formed in:
- trans-2-cis-5-dienoyl-CoA <=> trans-3-cis-5-dienoyl-CoA (rxn22965, EC 5.3.3.8)
Consumed in:
- trans-3-cis-5-dienoyl-CoA <=> TETRADEHYDROACYL-COA (rxn22966, EC 5.3.3.-)